Pathway figure: Understanding of FGFs/FGFR signaling pathway in pathogenesis of DFSP (created with Biorender.com)
Paper: Molecular pathways and therapeutic strategies in dermatofibrosarcoma protuberans (DFSP): unravelling the tumor’s genetic landscape. Harpreet Singh, et al. EXCLI J. 2024;23(NA). PMC11231459, F5
Text mining of the figure suggests these Homo sapiens genes: FGFR1, FGFR2, FRS2, GRB2
Text mining of the figure suggests these Mus musculus genes: Fgfr1, Fgfr2, Frs2, ras, Grb2
